1,2,3,4,7,8-hexachlorodibenzodioxin
Rattus norvegicus, Comparative Toxicogenomics Database, MeSH C078219

1,2,3,4,7,8-hexachlorodibenzodioxin results in decreased expression of protein:
- Igf1, Pck1 (PMID 15703265)

1,2,3,4,7,8-hexachlorodibenzodioxin results in decreased activity of protein:
- Pck1 (PMID 15703265)

1,2,3,4,7,8-hexachlorodibenzodioxin results in decreased expression of mRNA:
- Pck1 (PMID 15703265)

1,2,3,4,7,8-hexachlorodibenzodioxin results in increased phosphorylation of protein:
- Prkaa1 (PMID 15703265)

Interactions in context:
- 1,2,3,4,7,8-hexachlorodibenzodioxin binds to and results in increased activity of AHR protein (PMID 12850102)
